EC 4.2.1.139: pterocarpan synthase

Reaction catalysed:
- a (4R)-4,2'-dihydroxyisoflavan = a pterocarpan + H2O
Other names: 2',7-dihydroxy-4'-methoxyisoflavanol dehydratase; 2'-hydroxyisoflavanol 4,2'-dehydratase; 7,2'-dihydroxy-4'-methoxyisoflavanol dehydratase; medicarpan synthase; medicarpin synthase
Comments:
- The enzyme catalyzes the formation of the additional ring in pterocarpan, the basic structure of phytoalexins produced by leguminous plants, including (-)-medicarpin, (+)-medicarpin, (-)-maackiain and (+)-maackiain.
- The enzyme requires that the hydroxyl group at C-4 of the substrate is in the (4R) configuration.
- The configuration of the hydrogen atom at C-3 determines whether the pterocarpan is the (+)- or (-)-enantiomer.
- The enzyme contains amino acid motifs characteristic of dirigent proteins.
- Formerly EC 1.1.1.246.
Class: Lyases (EC 4.-.-.-) > Carbon-oxygen lyases (EC 4.2.-.-) > Hydro-lyases (EC 4.2.1.-)
Rhea reactions: (3R,4R)-7,2'-dihydroxy-4'-methoxyisoflavanol = (-)-medicarpin + H2O (RHEA:35811); (3S,4R)-7,2'-dihydroxy-4'-methoxyisoflavanol = (+)-medicarpin + H2O (RHEA:58920); (3R,4R)-3-(6-hydroxy-1,3-benzodioxol-5-yl)-3,4-dihydro-2H-chromene-4,7-diol = (-)-maackiain + H2O (RHEA:58924); (3R,4R)-7,2',4'-trihydroxyisoflavanol = (6aR,11aR)-3,9-dihydroxypterocarpan + H2O (RHEA:58928)

Swiss-Prot proteins (2 in 2 organisms):
- Glycine max (Soybean) (Glycine hispida): PTS1 (I1JNN8)
- Glycyrrhiza echinata (Licorice): PTS1 (A0A1V1FH01)
